DEFB115 (Homo sapiens): relations recorded in Comparative Toxicogenomics Database
Pathway Commons computed the links between genes from records about chemicals. Many just mean that two genes share a chemical or a treatment in the cited papers.

DEFB115 is affected by CGP 52608 [PMID 28238834]; aflatoxin B1 [PMID 27153756]; paracetamol [PMID 22230336]; sodium arsenite [PMID 29301061]; valproic acid [PMID 29154799].
DEFB115 is in a complex with RORA.